Pathway: biphenyl degradation
Organism: Burkholderia cepacia (Pseudomonas cepacia)

Class: Xenobiotic degradation

Sub-pathway: 2-hydroxy-2,4-pentadienoate and benzoate from biphenyl
Step 4 of 4: 2-hydroxy-6-oxo-6-phenylhexa-2,4-dienoate hydrolase, gene bphD, UniProt Q2VLB9, EC 3.7.1.8
  2,6-dioxo-6-phenylhexa-3-enoate + H2O = 2-oxopent-4-enoate + benzoate + H(+) [RHEA:17161]
  Function: Catalyzes an unusual C-C bond hydrolysis of 2-hydroxy-6-oxo-6-phenylhexa-2,4-dienoic acid (HOPDA) to produce benzoic acid and 2-hydroxy-2,4-pentadienoic acid (HPD).
  Evidence for the pathway: by sequence model
